fenpyroximate
Caenorhabditis elegans, Comparative Toxicogenomics Database, MeSH C415144

Interactions in context:
- DJR-1.1 protein affects the susceptibility to fenpyroximate (PMID 16239214)
- PDR-1 protein affects the susceptibility to fenpyroximate (PMID 16239214)
